# hsa-miR-361-3p

Organism: Homo sapiens
Source: miRTarBase
Content: experimentally tested microRNA to target interactions; genes are those of the organism named

Repressed targets with strong evidence (2):
- SH2B1 (SH2B adaptor protein 1): Luciferase reporter assay (site CGGGGUCCCACCCCGACUGGUC, CCCCCCAGCCACCCCGACUGGUC); PMID 27164951
- WNT10A (Wnt family member 10A): PAR-CLIP, luciferasereporterassay, westernblotting, qrt-pcr; PMID 33299350

Weak evidence from CLASH, PMID 23622248 (15):
ARHGAP21 ATN1 CDC6 CIAPIN1 EEF1A1 H3C15 KCNE1 NFATC3 PDCD11 PPWD1 PRMT3 RPS2 TRAP1 VCP WRAP73

Weak evidence from HITS-CLIP, PMID 19536157 (22):
VWA2, ZBTB16, VPS18, FSTL3, CHD4, MFSD12, DGCR6L, ZFP64, DEPP1, RXFP4, SYNGR2, PPARGC1B, TRAF1, ZNF333, APC2, ZNF212, MTMR1, ANP32A, NTN1, ZBTB46, ZSWIM9, HOXD9

Weak evidence from HITS-CLIP, PMID 21572407 (1):
- SIRAL2 (SIR2 antiphage like 2)

Weak evidence from HITS-CLIP, PMID 23313552 (6):
ABCC1, ACACA, CCDC38, MRPL37, TM4SF1, ZC3H4

Weak evidence from HITS-CLIP, PMID 23824327 (31):
- LHFPL3 (LHFPL tetraspan subfamily member 3)
- KCNC3 (potassium voltage-gated channel subfamily C member 3)
- RAX (retina and anterior neural fold homeobox)
- IRGQ (immunity related GTPase Q)
- LINC02872 (long independently transcribed non-coding RNA 2872)
- LRIG1 (leucine rich repeats and immunoglobulin like domains 1)
- ACVR2B (activin A receptor type 2B)
- NFYA (nuclear transcription factor Y subunit alpha)
- MFSD6 (major facilitator superfamily domain containing 6)
- PSMB5 (proteasome 20S subunit beta 5)
- VASP (vasodilator stimulated phosphoprotein)
- PRR15 (proline rich 15)
- HYPK (huntingtin interacting protein K)
- LRFN1 (leucine rich repeat and fibronectin type III domain containing 1)
- EIF2B5 (eukaryotic translation initiation factor 2B subunit epsilon)
- FBH1 (F-box DNA helicase 1)
- GRAP2 (GRB2 related adaptor protein 2)
- EPOR (erythropoietin receptor)
- FBLIM1 (filamin binding LIM protein 1)
- ARGFX (arginine-fifty homeobox)
- NUDT4 (nudix hydrolase 4)
- ZBTB20 (zinc finger and BTB domain containing 20)
- IP6K2 (inositol hexakisphosphate kinase 2)
- EMC10 (ER membrane protein complex subunit 10)
- THBS2 (thrombospondin 2)
- VANGL2 (VANGL planar cell polarity protein 2)
- TMEM245 (transmembrane protein 245)
- PAQR8 (progestin and adipoQ receptor family member 8)
- NPAS3 (neuronal PAS domain protein 3)
- PHLDA3 (pleckstrin homology like domain family A member 3)
- LSAMP (limbic system associated membrane protein)

Weak evidence from HITS-CLIP, PMID 27418678 (4):
- CEP135 (centrosomal protein 135)
- EPB42 (erythrocyte membrane protein band 4.2)
- PXMP4 (peroxisomal membrane protein 4)
- VCAN (versican)

Weak evidence from HITS-CLIP, PMID 28735896 (1):
TRAF3

Weak evidence from PAR-CLIP, PMID 20371350 (6):
APLN FAM135B IL36R KSR2 PRMT7 TLCD2

Weak evidence from PAR-CLIP, PMID 21572407 (5):
- HNRNPF (heterogeneous nuclear ribonucleoprotein F)
- ATXN1 (ataxin 1)
- H3-5 (H3.5 histone)
- DMPK (DM1 protein kinase)
- ALG1 (ALG1 chitobiosyldiphosphodolichol beta-mannosyltransferase)

Weak evidence from PAR-CLIP, PMID 22012620 (17):
ADRA2B, ARHGEF17, BCL2L1, BCL2L2, FOXH1, GPD1, HDHD2, LRRC38, MARCHF4, MKNK2, NCAPD3, NRL, PHB2, PNMA5, RAB44, SMOC1, TNFSF14

Weak evidence from PAR-CLIP, PMID 22291592 (3):
- EMP1 (epithelial membrane protein 1)
- LGR5 (leucine rich repeat containing G protein-coupled receptor 5)
- ZNF460 (zinc finger protein 460)

Weak evidence from PAR-CLIP, PMID 23446348 (5):
ARHGDIA, ZNF566, IP6K1, H3-3B, SEMA4D

Weak evidence from PAR-CLIP, PMID 23592263 (13):
- AMER1 (APC membrane recruitment protein 1)
- ARL8A (ARF like GTPase 8A)
- B4GALT7 (beta-1,4-galactosyltransferase 7)
- CADM1 (cell adhesion molecule 1)
- DUSP2 (dual specificity phosphatase 2)
- GCDH (glutaryl-CoA dehydrogenase)
- GSE1 (Gse1 coiled-coil protein)
- R3HDM4 (R3H domain containing 4)
- RTBDN (retbindin)
- SERPINH1 (serpin family H member 1)
- TBC1D5 (TBC1 domain family member 5)
- TTF2 (transcription termination factor 2)
- ZNF354B (zinc finger protein 354B)

Weak evidence from PAR-CLIP, PMID 24398324 (1):
PFN1

Weak evidence from PAR-CLIP, PMID 26701625 (9):
ARRB2, ATXN7L3, BAK1, C1RL, CBX6, MAOB, NACC1, UBALD2, UBE2I

Weak evidence from PAR-CLIP, PMID 27292025 (3):
PAK4, ZDHHC9, TMEM138
